RHEA:18189: starch synthase (part 1 of 2)

Enzyme classification: EC 2.4.1.21, starch synthase
Equation: [(1->4)-alpha-D-glucosyl](n) + ADP-alpha-D-glucose = [(1->4)-alpha-D-glucosyl](n+1) + ADP + H(+)
Left side:
- [(1->4)-alpha-D-glucosyl](n): POLYMER:9584; formula H2O(C6H10O5)n, charge (0)(0)n; polymer of CHEBI:15444
- ADP-alpha-D-glucose [ADP α-D-glucoside(2−)]: CHEBI:57498; formula C16H23N5O15P2, charge -2; SMILES Nc1ncnc2c1ncn2[C@@H]1O[C@H](COP(=O)([O-])OP(=O)([O-])O[C@H]2O[C@H](CO)[C@@H](O)[C@H](O)[C@H]2O)[C@@H](O)[C@H]1O
Right side:
- [(1->4)-alpha-D-glucosyl](n+1): POLYMER:9587; formula H2O(C6H10O5)n+1, charge (0)(0)n+1; polymer of CHEBI:15444
- ADP [ADP(3−)]: CHEBI:456216; formula C10H12N5O10P2, charge -3; SMILES Nc1ncnc2c1ncn2[C@@H]1O[C@H](COP(=O)([O-])OP(=O)([O-])[O-])[C@@H](O)[C@H]1O
- H(+) [hydron]: CHEBI:15378; formula H, charge 1; SMILES [H+]
Status: approved, chemically balanced.
Gene Ontology function: GO:0009011 alpha-1,4-glucan glucosyltransferase (ADP-glucose donor) activity
Cross-references: EcoCyc GLYCOGENSYN-RXN; MetaCyc GLYCOGENSYN-RXN; KEGG R02421
Specific form of: an NDP-alpha-D-glucose + [(1->4)-alpha-D-glucosyl](n) = [(1->4)-alpha-D-glucosyl](n+1) + a ribonucleoside 5'-diphosphate + H(+) (RHEA:15873)

Enzymes curated in Swiss-Prot (352 proteins, 330 organisms):
- Arabidopsis thaliana (Mouse-ear cress): SS3, Starch synthase 3, chloroplastic/amyloplastic (F4IAG2); SS4, Probable starch synthase 4, chloroplastic/amyloplastic (Q0WVX5; experimental; PMID:19666739, PMID:30123236); SS1, Starch synthase 1, chloroplastic/amyloplastic (Q9FNF2); SS2, Starch synthase 2, chloroplastic/amyloplastic (Q9MAC8)
- Trichomonas vaginalis (strain ATCC PRA-98 / G3): TVAG_258220, Glycogen [starch] synthase (A2E926; experimental; PMID:28465215)
- Acholeplasma laidlawii (strain PG-8A): glgA, Glycogen synthase (A9NFK6; by sequence model)
- Acidiphilium cryptum (strain JF-5): glgA, Glycogen synthase (A5FUS8; by sequence model)
- Actinobacillus pleuropneumoniae serotype 5b (strain L20): glgA, Glycogen synthase (A3MZ67; by sequence model)
- Actinobacillus pleuropneumoniae serotype 7 (strain AP76): glgA, Glycogen synthase (B3H0J4; by sequence model)
- Actinobacillus succinogenes (strain ATCC 55618 / DSM 22257 / CCUG 43843 / 130Z): glgA, Glycogen synthase (A6VP18; by sequence model)
- Aeromonas hydrophila subsp. hydrophila (strain ATCC 7966 / DSM 30187 / BCRC 13018 / CCUG 14551 / JCM 1027 / KCTC 2358 / NCIMB 9240 / NCTC 8049): glgA, Glycogen synthase (A0KPQ1; by sequence model)
- Aeromonas salmonicida (strain A449): glgA, Glycogen synthase (A4SIE1; by sequence model)
- Agrobacterium fabrum (strain C58 / ATCC 33970) (Agrobacterium tumefaciens (strain C58)): glgA1, Glycogen synthase 1 (P0A3F2); glgA2, Glycogen synthase 2 (Q8UK38)
- Agrobacterium tumefaciens: glgA1, Glycogen synthase 1 (P0A3F3)
- Albidiferax ferrireducens (strain ATCC BAA-621 / DSM 15236 / T118) (Rhodoferax ferrireducens): glgA, Glycogen synthase (Q221N9; by sequence model)
- Aliivibrio fischeri (strain ATCC 700601 / ES114) (Vibrio fischeri): glgA, Glycogen synthase (Q5DZC1; by sequence model)
- Aliivibrio fischeri (strain MJ11) (Vibrio fischeri): glgA, Glycogen synthase (B5EUW2; by sequence model)
- Aliivibrio salmonicida (strain LFI1238) (Vibrio salmonicida (strain LFI1238)): glgA, Glycogen synthase (B6EQL7; by sequence model)
- Alkalilimnicola ehrlichii (strain ATCC BAA-1101 / DSM 17681 / MLHE-1): glgA, Glycogen synthase (Q0AA27; by sequence model)
- Alkaliphilus metalliredigens (strain QYMF): glgA, Glycogen synthase (A6TSC8; by sequence model)
- Anaeromyxobacter dehalogenans (strain 2CP-C): glgA, Glycogen synthase (Q2IM81; by sequence model)
- Anaeromyxobacter dehalogenans (strain ATCC BAA-258 / DSM 21875 / 2CP-1): glgA, Glycogen synthase (B8J8R4; by sequence model)
- Anaeromyxobacter sp. (strain Fw109-5): glgA, Glycogen synthase (A7H6L1; by sequence model)
- Anaeromyxobacter sp. (strain K): glgA, Glycogen synthase (B4ULD8; by sequence model)
- Anoxybacillus flavithermus (strain DSM 21510 / WK1): glgA, Glycogen synthase (B7GK04; by sequence model)
- Antirrhinum majus (Garden snapdragon): WAXY, Granule-bound starch synthase 1, chloroplastic/amyloplastic (O82627)
- Aquifex aeolicus (strain VF5): glgA, Glycogen synthase (O66935; by sequence model)
- Aromatoleum aromaticum (strain DSM 19018 / LMG 30748 / EbN1) (Azoarcus sp. (strain EbN1)): glgA, Glycogen synthase (Q5NXZ7; by sequence model)
- Bacillus anthracis: glgA, Glycogen synthase (Q81K85; by sequence model)
- Bacillus cereus (strain ATCC 10987 / NRS 248): glgA, Glycogen synthase (Q72YJ6; by sequence model)
- Bacillus cereus (strain ATCC 14579 / DSM 31 / CCUG 7414 / JCM 2152 / NBRC 15305 / NCIMB 9373 / NCTC 2599 / NRRL B-3711): glgA, Glycogen synthase (Q816G8; by sequence model)
- Bacillus cereus (strain B4264): glgA, Glycogen synthase (B7HBC4; by sequence model)
- Bacillus cereus (strain Q1): glgA, Glycogen synthase (B9J2G5; by sequence model)
- Bacillus cereus (strain ZK / E33L): glgA, Glycogen synthase (Q632H4; by sequence model)
- Bacillus cytotoxicus (strain DSM 22905 / CIP 110041 / 391-98 / NVH 391-98): glgA, Glycogen synthase (A7GU98; by sequence model)
- Bacillus licheniformis (strain ATCC 14580 / DSM 13 / JCM 2505 / CCUG 7422 / NBRC 12200 / NCIMB 9375 / NCTC 10341 / NRRL NRS-1264 / Gibson 46): glgA, Glycogen synthase (Q65FS7; by sequence model)
- Bacillus subtilis (strain 168): glgA, Glycogen synthase (P39125)
- Bacillus thuringiensis subsp. konkukian (strain 97-27): glgA, Glycogen synthase (Q6HC18; by sequence model)
- Bordetella bronchiseptica (strain ATCC BAA-588 / NCTC 13252 / RB50) (Alcaligenes bronchisepticus): glgA, Glycogen synthase (Q7WIJ0; by sequence model)
- Bordetella parapertussis (strain 12822 / ATCC BAA-587 / NCTC 13253): glgA, Glycogen synthase (Q7W6L5; by sequence model)
- Bordetella petrii (strain ATCC BAA-461 / DSM 12804 / CCUG 43448 / CIP 107267 / Se-1111R): glgA, Glycogen synthase (A9IMI9; by sequence model)
- Bradyrhizobium diazoefficiens (strain JCM 10833 / BCRC 13528 / IAM 13628 / NBRC 14792 / USDA 110): glgA2, Glycogen synthase 2 (Q89G86; by sequence model); glgA1, Glycogen synthase 1 (Q89RJ4; by sequence model)
- Burkholderia thailandensis (strain ATCC 700388 / DSM 13276 / CCUG 48851 / CIP 106301 / E264): glgA, Glycogen synthase (Q2T6R2; by sequence model)
- Caldicellulosiruptor bescii (strain ATCC BAA-1888 / DSM 6725 / KCTC 15123 / Z-1320) (Anaerocellum thermophilum): glgA, Glycogen synthase (B9MPC0; by sequence model)
- Caldicellulosiruptor saccharolyticus (strain ATCC 43494 / DSM 8903 / Tp8T 6331): glgA, Glycogen synthase (A4XHL5; by sequence model)
- Cellvibrio japonicus (strain Ueda107) (Pseudomonas fluorescens subsp. cellulosa): glgA, Glycogen synthase (B3PGN5; by sequence model)
- Cereibacter sphaeroides (strain ATCC 17023 / DSM 158 / JCM 6121 / CCUG 31486 / LMG 2827 / NBRC 12203 / NCIMB 8253 / ATH 2.4.1.) (Rhodobacter sphaeroides): glgA, Glycogen synthase (Q9RNH6; by sequence model)
- Cereibacter sphaeroides (strain ATCC 17025 / ATH 2.4.3) (Rhodobacter sphaeroides): glgA, Glycogen synthase (A4WRM2; by sequence model)
- Chlamydia abortus (strain DSM 27085 / S26/3) (Chlamydophila abortus): glgA, Glycogen synthase (Q5L562; by sequence model)
- Chlamydia caviae (strain ATCC VR-813 / DSM 19441 / 03DC25 / GPIC) (Chlamydophila caviae): glgA, Glycogen synthase (Q821W4; by sequence model)
- Chlamydia felis (strain Fe/C-56) (Chlamydophila felis): glgA, Glycogen synthase (Q255S3; by sequence model)
- Chlamydia muridarum (strain MoPn / Nigg): glgA, Glycogen synthase (Q9PLC3; by sequence model)
- Chlamydia pneumoniae (Chlamydophila pneumoniae): glgA, Glycogen synthase (Q9Z6V8; by sequence model)
- Chlamydia trachomatis serovar A (strain ATCC VR-571B / DSM 19440 / HAR-13): glgA, Glycogen synthase (Q3KKP3; by sequence model)
- Chlamydia trachomatis serovar D (strain ATCC VR-885 / DSM 19411 / UW-3/Cx): glgA, Glycogen synthase (O84804; by sequence model)
- Chlamydia trachomatis serovar L2 (strain ATCC VR-902B / DSM 19102 / 434/Bu): glgA, Glycogen synthase (B0B925; by sequence model)
- Chlamydia trachomatis serovar L2b (strain UCH-1/proctitis): glgA, Glycogen synthase (B0BAQ4; by sequence model)
- Chlorobaculum parvum (strain DSM 263 / NCIMB 8327) (Chlorobium vibrioforme subsp. thiosulfatophilum): glgA, Glycogen synthase (B3QR00; by sequence model)
- Chlorobaculum tepidum (strain ATCC 49652 / DSM 12025 / NBRC 103806 / TLS) (Chlorobium tepidum): glgA, Glycogen synthase (Q8KAY6; by sequence model)
- Chlorobium chlorochromatii (strain CaD3): glgA, Glycogen synthase (Q3APL6; by sequence model)
- Chlorobium limicola (strain DSM 245 / NBRC 103803 / 6330): glgA, Glycogen synthase (B3EGV0; by sequence model)
- Chlorobium luteolum (strain DSM 273 / BCRC 81028 / 2530) (Pelodictyon luteolum): glgA, Glycogen synthase (Q3B6C3; by sequence model)
- Chlorobium phaeobacteroides (strain DSM 266 / SMG 266 / 2430): glgA, Glycogen synthase (A1BIY8; by sequence model)
- Chlorobium phaeovibrioides (strain DSM 265 / 1930) (Prosthecochloris vibrioformis (strain DSM 265)): glgA, Glycogen synthase (A4SCU9; by sequence model)
- Citrobacter koseri (strain ATCC BAA-895 / CDC 4225-83 / SGSC4696): glgA, Glycogen synthase (A8AQY0; by sequence model)
- Clostridioides difficile (strain 630) (Peptoclostridium difficile): glgA, Glycogen synthase (Q18A79; by sequence model)
- Clostridium acetobutylicum (strain ATCC 824 / DSM 792 / JCM 1419 / IAM 19013 / LMG 5710 / NBRC 13948 / NRRL B-527 / VKM B-1787 / 2291 / W): glgA, Glycogen synthase (Q97GX6; by sequence model)
- Clostridium beijerinckii (strain ATCC 51743 / NCIMB 8052) (Clostridium acetobutylicum): glgA, Glycogen synthase (A6M334; by sequence model)
- Clostridium botulinum (strain Alaska E43 / Type E3): glgA, Glycogen synthase (B2V049; by sequence model)
- Clostridium botulinum (strain Eklund 17B / Type B): glgA, Glycogen synthase (B2TR28; by sequence model)
- Clostridium kluyveri (strain ATCC 8527 / DSM 555 / NBRC 12016 / NCIMB 10680 / K1): glgA, Glycogen synthase (A5N2Z2; by sequence model)
- Clostridium kluyveri (strain NBRC 12016): glgA, Glycogen synthase (B9DWP3; by sequence model)
- Clostridium novyi (strain NT): glgA, Glycogen synthase (A0PY73; by sequence model)
- Clostridium perfringens (strain 13 / Type A): glgA, Glycogen synthase (Q8XPA1; by sequence model)
- Cronobacter sakazakii (strain ATCC BAA-894) (Enterobacter sakazakii): glgA, Glycogen synthase (A7MGE0; by sequence model)
- Dechloromonas aromatica (strain RCB): glgA, Glycogen synthase (Q47IJ4; by sequence model)
- Deinococcus deserti (strain DSM 17065 / CIP 109153 / LMG 22923 / VCD115): glgA, Glycogen synthase (C1CWY8; by sequence model)
- Deinococcus geothermalis (strain DSM 11300 / CIP 105573 / AG-3a): glgA, Glycogen synthase (Q1IWV2; by sequence model)
- Deinococcus radiodurans (strain ATCC 13939 / DSM 20539 / JCM 16871 / CCUG 27074 / LMG 4051 / NBRC 15346 / NCIMB 9279 / VKM B-1422 / R1): glgA, Glycogen synthase (Q9RWS1; by sequence model)
- Desulfatibacillum aliphaticivorans: glgA, Glycogen synthase (B8FBH4; by sequence model)
- Desulfitobacterium hafniense (strain DSM 10664 / DCB-2): glgA, Glycogen synthase (B8G1G3; by sequence model)
- Desulforamulus reducens (strain ATCC BAA-1160 / DSM 100696 / MI-1) (Desulfotomaculum reducens): glgA, Glycogen synthase (A4J4I4; by sequence model)
- Desulforudis audaxviator (strain MP104C): glgA, Glycogen synthase (B1I4F5; by sequence model)
- Edwardsiella ictaluri (strain 93-146): glgA, Glycogen synthase (C5B965; by sequence model)
- Elusimicrobium minutum (strain Pei191): glgA, Glycogen synthase (B2KE25; by sequence model)
- Enterobacter sp. (strain 638): glgA, Glycogen synthase (A4WFL2; by sequence model)
- Erwinia tasmaniensis (strain DSM 17950 / CFBP 7177 / CIP 109463 / NCPPB 4357 / Et1/99): glgA, Glycogen synthase (B2VJU7; by sequence model)
- Escherichia coli (strain 55989 / EAEC): glgA, Glycogen synthase (B7L4W1; by sequence model)
- Escherichia coli (strain ATCC 8739 / DSM 1576 / NBRC 3972 / NCIMB 8545 / WDCM 00012 / Crooks): glgA, Glycogen synthase (B1IP35; by sequence model)
- Escherichia coli (strain K12 / DH10B): glgA, Glycogen synthase (B1X774; by sequence model)
- Escherichia coli (strain K12 / MC4100 / BW2952): glgA, Glycogen synthase (C4ZVX9; by sequence model)
- Escherichia coli (strain K12): glgA, Glycogen synthase (P0A6U8)
- Escherichia coli (strain SE11): glgA, Glycogen synthase (B6I2Z5; by sequence model)
- Escherichia coli (strain SMS-3-5 / SECEC): glgA, Glycogen synthase (B1LI90; by sequence model)
- Escherichia coli (strain UTI89 / UPEC): glgA, Glycogen synthase (Q1R5J7; by sequence model)
- Escherichia coli O127:H6 (strain E2348/69 / EPEC): glgA, Glycogen synthase (B7UKD4; by sequence model)
- Escherichia coli O139:H28 (strain E24377A / ETEC): glgA, Glycogen synthase (A7ZSW2; by sequence model)
- Escherichia coli O157:H7: glgA, Glycogen synthase (P0A6V0)
- Escherichia coli O157:H7 (strain EC4115 / EHEC): glgA, Glycogen synthase (B5YUI5; by sequence model)
- Escherichia coli O17:K52:H18 (strain UMN026 / ExPEC): glgA, Glycogen synthase (B7NE39; by sequence model)
- Escherichia coli O1:K1 / APEC: glgA, Glycogen synthase (A1AGW2; by sequence model)
- Escherichia coli O45:K1 (strain S88 / ExPEC): glgA, Glycogen synthase (B7MDR4; by sequence model)
- Escherichia coli O6:H1 (strain CFT073 / ATCC 700928 / UPEC): glgA, Glycogen synthase (P0A6U9)
- Escherichia coli O6:K15:H31 (strain 536 / UPEC): glgA, Glycogen synthase (Q0TC30; by sequence model)
- Escherichia coli O7:K1 (strain IAI39 / ExPEC): glgA, Glycogen synthase (B7NMJ4; by sequence model)
- Escherichia coli O8 (strain IAI1): glgA, Glycogen synthase (B7M2J2; by sequence model)
- Escherichia coli O81 (strain ED1a): glgA, Glycogen synthase (B7N176; by sequence model)
- Escherichia coli O9:H4 (strain HS): glgA, Glycogen synthase (A8A5N9; by sequence model)
- Escherichia fergusonii (strain ATCC 35469 / DSM 13698 / CCUG 18766 / IAM 14443 / JCM 21226 / LMG 7866 / NBRC 102419 / NCTC 12128 / CDC 0568-73): glgA, Glycogen synthase (B7LSE0; by sequence model)
- Exiguobacterium artemiae (strain DSM 17290 / CCUG 55495 / CIP 109462 / JCM 13490 / 255-15) (Exiguobacterium sibiricum): glgA, Glycogen synthase (B1YK70; by sequence model)
- Exiguobacterium sp. (strain ATCC BAA-1283 / AT1b): glgA, Glycogen synthase (C4L3L1; by sequence model)
- Fervidobacterium nodosum (strain ATCC 35602 / DSM 5306 / Rt17-B1): glgA, Glycogen synthase (A7HJT8; by sequence model)
- Finegoldia magna (strain ATCC 29328 / DSM 20472 / WAL 2508) (Peptostreptococcus magnus): glgA, Glycogen synthase (B0S264; by sequence model)
- Flavobacterium johnsoniae (strain ATCC 17061 / DSM 2064 / JCM 8514 / BCRC 14874 / CCUG 350202 / NBRC 14942 / NCIMB 11054 / UW101) (Cytophaga johnsonae): glgA, Glycogen synthase (A5FG96; by sequence model)
- Francisella philomiragia subsp. philomiragia (strain ATCC 25017 / CCUG 19701 / FSC 153 / O#319-036): glgA, Glycogen synthase (B0TZI2; by sequence model)
- Francisella tularensis subsp. holarctica (strain FTNF002-00 / FTA): glgA, Glycogen synthase (A7NAI5; by sequence model)
- Francisella tularensis subsp. holarctica (strain LVS): glgA, Glycogen synthase (Q2A4U4; by sequence model)
- Francisella tularensis subsp. holarctica (strain OSU18): glgA, Glycogen synthase (Q0BN64; by sequence model)
- Francisella tularensis subsp. mediasiatica (strain FSC147): glgA, Glycogen synthase (B2SFN0; by sequence model)
- Francisella tularensis subsp. novicida (strain ATCC 15482 / CCUG 33449 / U112): glgA, Glycogen synthase (A0Q596; by sequence model)
- Francisella tularensis subsp. tularensis (strain FSC 198): glgA, Glycogen synthase (Q14J34; by sequence model)
- Francisella tularensis subsp. tularensis (strain SCHU S4 / Schu 4): glgA, Glycogen synthase (Q5NHN2; by sequence model)
- Francisella tularensis subsp. tularensis (strain WY96-3418): glgA, Glycogen synthase (A4IZJ9; by sequence model)
- Fusobacterium nucleatum subsp. nucleatum (strain ATCC 25586 / DSM 15643 / BCRC 10681 / CIP 101130 / JCM 8532 / KCTC 2640 / LMG 13131 / VPI 4355): glgA, Glycogen synthase (Q8RF65; by sequence model)
- Geobacillus stearothermophilus (Bacillus stearothermophilus): glgA, Glycogen synthase (O08328)
- Geobacillus thermodenitrificans (strain NG80-2): glgA, Glycogen synthase (A4IS20; by sequence model)
- Geobacter metallireducens (strain ATCC 53774 / DSM 7210 / GS-15): glgA2, Glycogen synthase 2 (Q39QT6; by sequence model); glgA1, Glycogen synthase 1 (Q39XS5; by sequence model)
- Geobacter sulfurreducens (strain ATCC 51573 / DSM 12127 / PCA): glgA2, Glycogen synthase 2 (Q747K8; by sequence model); glgA1, Glycogen synthase 1 (Q74ED9; by sequence model)
- Geotalea daltonii (strain DSM 22248 / JCM 15807 / FRC-32) (Geobacter daltonii): glgA, Glycogen synthase (B9M2J2; by sequence model)
- Geotalea uraniireducens (strain Rf4) (Geobacter uraniireducens): glgA, Glycogen synthase (A5GBI7; by sequence model)
- Glaesserella parasuis serovar 5 (strain SH0165) (Haemophilus parasuis): glgA, Glycogen synthase (B8F3S8; by sequence model)
- Gloeobacter violaceus (strain ATCC 29082 / PCC 7421): glgA, Glycogen synthase (Q7NM37; by sequence model)
- Granulibacter bethesdensis (strain ATCC BAA-1260 / CGDNIH1): glgA, Glycogen synthase (Q0BPL3; by sequence model)
- Haemophilus influenzae (strain 86-028NP): glgA, Glycogen synthase (Q4QK70; by sequence model)
- Haemophilus influenzae (strain ATCC 51907 / DSM 11121 / KW20 / Rd): glgA, Glycogen synthase (P45179)
- Haemophilus influenzae (strain PittEE): glgA, Glycogen synthase (A5UBW8; by sequence model)
- Haemophilus influenzae (strain PittGG): glgA, Glycogen synthase (A5UEJ5; by sequence model)
- Halalkalibacterium halodurans (strain ATCC BAA-125 / DSM 18197 / FERM 7344 / JCM 9153 / C-125) (Bacillus halodurans): glgA, Glycogen synthase (Q9KDX6; by sequence model)
- Halorhodospira halophila (strain DSM 244 / SL1) (Ectothiorhodospira halophila (strain DSM 244 / SL1)): glgA, Glycogen synthase (A1WW18; by sequence model)
- Heliobacterium modesticaldum (strain ATCC 51547 / Ice1): glgA, Glycogen synthase (B0TD37; by sequence model)
- Histophilus somni (strain 129Pt) (Haemophilus somnus): glgA, Glycogen synthase (Q0I3I0; by sequence model)
- Hydrogenobaculum sp. (strain Y04AAS1): glgA, Glycogen synthase (B4U626; by sequence model)
- Hydrogenovibrio crunogenus (strain DSM 25203 / XCL-2) (Thiomicrospira crunogena): glgA, Glycogen synthase (Q31IB5; by sequence model)
- Jannaschia sp. (strain CCS1): glgA, Glycogen synthase (Q28MN0; by sequence model)
- Klebsiella pneumoniae subsp. pneumoniae (strain ATCC 700721 / MGH 78578): glgA, Glycogen synthase (A6TF48; by sequence model)
- Klebsiella variicola (strain 342) (Klebsiella pneumoniae): glgA, Glycogen synthase (B5XTR0; by sequence model)
- Koribacter versatilis (strain Ellin345): glgA, Glycogen synthase (Q1ILA0; by sequence model)
- Kosmotoga olearia (strain ATCC BAA-1733 / DSM 21960 / TBF 19.5.1): glgA, Glycogen synthase (C5CGT4; by sequence model)
- Lachnoclostridium phytofermentans (strain ATCC 700394 / DSM 18823 / ISDg) (Clostridium phytofermentans): glgA, Glycogen synthase (A9KMA3; by sequence model)
- Lachnospira eligens (strain ATCC 27750 / DSM 3376 / VPI C15-48 / C15-B4) (Eubacterium eligens): glgA, Glycogen synthase (C4Z0G2; by sequence model)
- Lacticaseibacillus casei (strain BL23) (Lactobacillus casei): glgA, Glycogen synthase (B3W9A1; by sequence model)
- Lacticaseibacillus paracasei (strain ATCC 334 / BCRC 17002 / CCUG 31169 / CIP 107868 / KCTC 3260 / NRRL B-441) (Lactobacillus paracasei): glgA, Glycogen synthase (Q036T0; by sequence model)
- Lactiplantibacillus plantarum (strain ATCC BAA-793 / NCIMB 8826 / WCFS1) (Lactobacillus plantarum): glgA, Glycogen synthase (Q890I8; by sequence model)
- Lactobacillus acidophilus (strain ATCC 700396 / NCK56 / N2 / NCFM): glgA, Glycogen synthase (Q5FL65; by sequence model)
- Lactococcus lactis subsp. lactis (strain IL1403) (Streptococcus lactis): glgA, Glycogen synthase (Q9CHM9; by sequence model)
- Leptospira biflexa serovar Patoc (strain Patoc 1 / ATCC 23582 / Paris): glgA, Glycogen synthase (B0SPF1; by sequence model)
- Leptospira biflexa serovar Patoc (strain Patoc 1 / Ames): glgA, Glycogen synthase (B0SFJ4; by sequence model)
- Leptothrix cholodnii (strain ATCC 51168 / LMG 8142 / SP-6) (Leptothrix discophora (strain SP-6)): glgA, Glycogen synthase (B1Y0P9; by sequence model)
- Ligilactobacillus salivarius (strain UCC118) (Lactobacillus salivarius): glgA, Glycogen synthase (Q1WSN1; by sequence model)
- Mannheimia succiniciproducens (strain KCTC 0769BP / MBEL55E): glgA, Glycogen synthase (Q65TI3; by sequence model)
- Marinobacter nauticus (strain ATCC 700491 / DSM 11845 / VT8) (Marinobacter aquaeolei): glgA, Glycogen synthase (A1U0K2; by sequence model)
- Marinomonas sp. (strain MWYL1): glgA, Glycogen synthase (A6VUP1; by sequence model)
- Mesorhizobium japonicum (strain LMG 29417 / CECT 9101 / MAFF 303099) (Mesorhizobium loti (strain MAFF 303099)): glgA, Glycogen synthase (Q985P2; by sequence model)
- Methanocaldococcus jannaschii (strain ATCC 43067 / DSM 2661 / JAL-1 / JCM 10045 / NBRC 100440) (Methanococcus jannaschii): glgA, Probable glycogen synthase (Q59001)
